The Complete Genome Sequence of Moorella thermoacetica (f. Clostridium thermoaceticum)
The Complete Genome Sequence of Moorella thermoacetica (f. Clostridium thermoaceticum). Elizabeth Pierce, et al. Environ Microbiol. ;10(10):2550-2573. PMC2575129, F6

Demethylation of vanillate or methanol provides pre-formed methyl groups to the Wood-Ljungdahl pathway. Three moles of acetyl-CoA are formed from four moles of methanol or vanillate, because oxidation of one methyl group provides six electrons that reduce three moles of CO2 to three moles of CO, which can be used in the synthesis of three acetyl-CoA molecules. The C-1 units are labeled as in .
